Candidate Homo sapiens genes, from OCR of the figure and alias matching: ATF6, SP1, ICAM1

Caption: High levels of Hcy induce ER stress to activate ATF6. Hcy also hydrolyzes to SAH, which decreases the methylation status of SP1 and ATF6 binding motifs on the sEH promoter, which facilitates both ATF6 and SP1 binding to the sEH promoter, and augments sEH expression. In turn, sEH upregulation hydrolyzes EETs and reduces the protective effect of EETs, which increases the expression of VCAM-1 and ICAM-1 and activates ECs.
Paper: Homocysteine upregulates soluble epoxide hydrolase in vascular endothelium in vitro and in vivo. Donghong Zhang, et al. Circ Res. ;110(6):808-817. PMC3514454, Figure 7
Pathway figure: Homocysteine upregulates soluble epoxide hydrolase in vascular endothelium in vitro and in vivo
